MNXR174748: monosaccharide-transporting ATPase

Reaction: alpha-abequopyranose (MNXM1364220) [side 1] + H(+) (MNXM1) [side 1] + ADP (MNXM40333) [side 1] + phosphate (MNXM9) [side 1] = alpha-abequopyranose (MNXM1364220) [side 2] + ATP (MNXM3) [side 1] + H2O (WATER) [side 1]
Mass and charge balanced. Transport between compartments.
Compounds:
- alpha-abequopyranose (MNXM1364220; chebi:59992), C6H12O4, charge 0, SMILES C[C@H]1O[C@H](O)[C@H](O)C[C@H]1O
- H(+) (MNXM1; mnx:PROTON), H, charge 1, SMILES [H+]
- ADP (MNXM40333; chebi:456216), C10H12N5O10P2, charge -3, SMILES NC1=NC=NC2=C1N=CN2[C@@H]1O[C@H](COP(=O)([O-])OP(=O)([O-])[O-])[C@@H](O)[C@H]1O
- phosphate (MNXM9; chebi:43474), HO4P, charge -2, SMILES [H]OP(=O)([O-])[O-]
- ATP (MNXM3; chebi:30616), C10H12N5O13P3, charge -4, SMILES NC1=NC=NC2=C1N=CN2[C@@H]1O[C@H](COP(=O)([O-])OP(=O)([O-])OP(=O)([O-])[O-])[C@@H](O)[C@H]1O
- H2O (WATER; mnx:WATER), H2O, charge 0, SMILES [H]O[H]
EC numbers: 3.6.3.17 (Transferred entry: 7.5.2.8)

The same reaction in each source database:
- ModelSEED rxn18426 (monosaccharide-transporting ATPase; 3.6.3.17-RXN.ce.metaexp.CPD-9394_CPD-9394; ATP phosphohydrolase (monosaccharide-importing)): H2O [inside] + ATP [inside] + Abequose [outside] = ADP [inside] + Phosphate [inside] + H+ [inside] + Abequose [inside]
